Relations of Homo sapiens PGLYRP4 in Comparative Toxicogenomics Database, through Pathway Commons
This database curates links between chemicals and genes. Its gene-to-gene pairs are inferred by rule, often only because both genes are linked to the same chemical, so the cited papers may not show a direct effect.

PGLYRP4 is affected by 2,3,7,8-tetrachlorodibenzodioxine [PMID 23152189]; CGP 52608 [PMID 28238834]; Lactic Acid [PMID 30851411]; benzo[a]pyrene [PMID 27901495]; cadmium dichloride [PMID 21457566]; hydroquinone [PMID 31256213]; triclosan [PMID 30510588]; zoledronic acid [PMID 20977926].
PGLYRP4 is in a complex with RORA.